Reaction: oxaloacetate-4-methyl-ester oxaloacetohydrolase
KEGG reaction R01144

Equation:
Oxaloacetate 4-methyl ester + H2O <=> Oxaloacetate + Methanol

Compounds:
* H2O (C00001, H2O)
* Oxaloacetate (C00036, C4H4O5)
* Methanol (C00132, CH4O)
* Oxaloacetate 4-methyl ester (C03716, C5H6O5)

Substrate-product pairs:
* Oxaloacetate / Oxaloacetate 4-methyl ester (RC00460)
* Methanol / Oxaloacetate 4-methyl ester (RC00461)

Enzymes:
* 4-methyloxaloacetate esterase (EC 3.1.1.44)

Cross-references:
* RHEA: 10567
